Organism: Paraburkholderia xenovorans (strain LB400)

Sub-pathway: L-isoleucine from 2-oxobutanoate
Step 2 of 4: Ketol-acid reductoisomerase (NADP(+)), gene ilvC (Bxeno_A1215), UniProt Q142I6, EC 1.1.1.86
  (2R)-2,3-dihydroxy-3-methylbutanoate + NADP(+) = (2S)-2-acetolactate + NADPH + H(+) [RHEA:22068]
  (2R,3R)-2,3-dihydroxy-3-methylpentanoate + NADP(+) = (S)-2-ethyl-2-hydroxy-3-oxobutanoate + NADPH + H(+) [RHEA:13493]
  Cofactors: Mg(2+)
  Evidence for the pathway: by sequence model

Pathway: L-isoleucine biosynthesis (amino-acid biosynthesis) in Paraburkholderia xenovorans (strain LB400).
